mTOR couples cellular nutrient sensing to organismal metabolic homeostasis
mTOR couples cellular nutrient sensing to organismal metabolic homeostasis. Jessica J. Howell, et al. Trends Endocrinol Metab. ;22(3):94-102. PMC3744367, Figure 1

The presence of extracellular (or systemic) and intracellular nutrients are sensed by mTORC1 and stimulate its activation. In response to insulin, Akt inhibits TSC2, thereby allowing Rheb-GTP to accumulate and activate mTORC1. Nutrients and other factors influencing the energy status of the cell affect intracellular levels of AMP, which activates AMPK. AMPK exerts inhibitory effects on mTORC1 through activation of TSC2 and phosphorylation of Raptor. In addition, the presence of intracellular amino acids is sensed by mTORC1 through an undefined pathway affecting the Rag GTPases. Finally, the two best-characterized direct downstream targets of mTORC1, S6K1/2 and 4E-BP1, are shown.

Automatic matches of the figure's words to Homo sapiens gene names (unchecked): TSC1, RHEB, TSC2, MTOR, MLST8
